Regulon: TunR regulon
Organism: Desulfovibrio magneticus RS-1
Source: RegPrecise 3
Regulator type: Transcription factor
Regulation mode: activator
Size: 16 genes in 7 operons
Method: comparative genomics reconstruction; positions are relative to the first gene's start codon
Biological process: Tungsten homeostasis; Molybdenum homeostasis
Effector: Molybdate; Tungsten
Regulator family: TunR
Regulator locus tag: DMR_12820, DMR_19500
Regulog: TunR - Desulfovibrionales

Regulated operons:
Operon TunR
  Sites: TTGTCACGAGTTGCAAAACTTGCGTGACAA at -103 (score 5.9); TTGTCACCTCATTTTTTCTTTTCGTGATAA at -49 (score 4.8)
  TunR (DMR_12820): XerD family transcriptional regulator
Operon phsA
  Site: CAATCACGATTTCCTGCTAGTGCGTGAGAG at -19 (score 5)
  phsA (DMR_08220): putative thiosulfate reductase
Operon DMR_19510-modC-modA-modB
  Sites: ATATCACGAATAATACCCTGTACGTGTCAG at -213 (score 4.3); CTGTCACTTGTTTTGTATTTGCCGTGTCGT at -160 (score 3.8)
  DMR_19510: putative esterase
  modC (DMR_19520): Molybdenum transport ATP-binding protein ModC (TC 3.A.1.8.1)
  modA (DMR_19530): ABC-type molybdate transport system, periplasmic component
  modB (DMR_19540): ABC-type molybdate transport system, permease component
Operon DMR_08230-phsB
  Site: CTCTCACGCACTAGCAGGAAATCGTGATTG at -213 (score 5)
  DMR_08230: iron-sulfur binding protein
  phsB (DMR_08240): iron-sulfur binding protein
Operon TunR
  Sites: GCGTCATGACTTTTCTACTTTGCGTGTCAT at -342 (score 4); CTGACACGTACAGGGTATTATTCGTGATAT at -248 (score 4.3)
  TunR (DMR_19500): XerD family transcriptional regulator
Operon DMR_27630-DMR_27640-DMR_27650-DMR_27660
  Site: CTGTCATGTGAATAGAATTATTCGTGACAG at -328 (score 5.2)
  DMR_27630: putative TonB-dependent receptor
  DMR_27640: hypothetical membrane protein
  DMR_27650: putative ABC transporter ATP-binding protein
  DMR_27660: hypothetical membrane protein
Operon modB-modA-modC
  Sites: CTGACACGGCAATATAAAAACAAGTGACTC at -224 (score 4.2); GAGACACCCATATTCTATTTGCCGTGACAT at -144 (score 4.5)
  modB (DMR_17470): Molybdenum transport system permease protein ModB (TC 3.A.1.8.1)
  modA (DMR_17460): Molybdenum ABC transporter, periplasmic molybdenum-binding protein ModA (TC 3.A.1.8.1)
  modC (DMR_17450): Molybdenum transport ATP-binding protein ModC (TC 3.A.1.8.1)
